A KEGG ortholog group

[Pathways]
Biofilm formation - Pseudomonas aeruginosa (map02025)

Name of this ortholog: polysaccharide biosynthesis protein PelC
KEGG ortholog K21008
Symbol: pelC

[Genes in model organisms]
Pseudomonas aeruginosa PAO1: pelC

[References]
Friedman L and Kolter R. Genes involved in matrix formation in Pseudomonas aeruginosa PA14 biofilms. Mol Microbiol 51:675-90 (2004) doi:10.1046/j.1365-2958.2003.03877.x
